FAAP100: pathway-derived functional interactions
Reactome functional interaction network. Organism: Homo sapiens.

FAAP100 acts on [activation, same complex, shared input] FANCD2, FANCI.
FAAP100 acts on [catalysis, same complex, shared input] RPS27A, UBA52, UBB, UBC.
FAAP100 inhibits (-) and is acted on by [activation, inhibition] ILF3, PRKRA.
FAAP100 is acted on by [activation, same complex, shared input] ATR, ATRIP, CENPS, EIF2AK2, FAAP24, FANCM, RPA1, RPA2.
FAAP100 is acted on by [activation] CHEK1, HUS1, RAD1, RAD17, RAD9A, RFC2, RFC3, RFC4, RFC5, TOPBP1.
FAAP100 is functionally linked, without direction, to [catalysis, inhibition] USP1, WDR48.
FAAP100 is functionally linked, without direction, to [same complex, shared input] BLM, CENPX, DCLRE1A, EME1, ERCC1, ERCC4, FAAP20, FAN1, FANCA, FANCB, FANCC, FANCE, FANCF, FANCG, FANCL, MUS81, POLN, RMI1, RPA3, SLX1A, SLX4, TOP3A, UBE2T.
FAAP100 is functionally linked, without direction, to [same complex] HES1, HSPA1B, HSPA8.
FAAP100 is functionally linked, without direction, to [same reaction] ADAR, DNAJC3, DUS2, NCK1, NPM1, SPHK1, STAT1, STAT3, TARBP2.